A glycan

Properties:
* Mass: 586.5
* Composition: (Gal)1 (GalNAc)1 (GlcNAc)1

The glycan described above: (Gal)1 (GalNAc)1 (GlcNAc)1
KEGG glycan G00727

Cross-references:
* CCSD
* :
* 208
* 209
* 2433
* 4875
* 5648
* 8854
* 10056
* 11946
* 14187
* 15301
* 25799
* 26065
* 26896
* 33119
* 33122
* 43448
* 49266
* GlyTouCan:
* G41372SJ
* JCGGDB:
* JCGG-STR016636
